MCF2: pathway-derived functional interactions
Reactome functional interaction network. Organism: Homo sapiens.

MCF2 acts on [activation, catalysis] CDC42, RAC1, RHOA.
MCF2 acts on [catalysis] RAC2, RAC3, RHOB, RHOC, RHOG.
MCF2 acts on and is inhibited (-) by [activation, inhibition] ARHGDIA, NME1.